(2Z,6Z)-farnesyl diphosphate = alpha-humulene + diphosphate
Rhea reaction RHEA:68780

Participants:
- (2Z,6Z)-farnesyl diphosphate [2-cis,6-cis-farnesyl diphosphate(3−)]: CHEBI:60374; formula C15H25O7P2, charge -3; SMILES CC(C)=CCC/C(C)=C\CC/C(C)=C\COP(=O)([O-])OP(=O)([O-])[O-]
- alpha-humulene [(1E,4E,8E)-α-humulene]: CHEBI:5768; formula C15H24, charge 0; SMILES C/C1=C\CC/C(C)=C/CC(C)(C)/C=C/C1
- diphosphate [diphosphate(3−)]: CHEBI:33019; formula HO7P2, charge -3; SMILES O=P([O-])([O-])OP(=O)([O-])O
Reaction SMILES (left to right): CC(C)=CCC/C(C)=C\CC/C(C)=C\COP(=O)([O-])OP(=O)([O-])[O-]>>C/C1=C\CC/C(C)=C/CC(C)(C)/C=C/C1.O=P([O-])([O-])OP(=O)([O-])O
Status: approved, chemically balanced.

Enzymes curated in Swiss-Prot (1 proteins, 1 organisms):
- Solanum habrochaites (Wild tomato) (Lycopersicon hirsutum): TPS9, Terpene synthase 9 (G8H5M7; physiological direction left-to-right; experimental; PMID:21818683)

Literature: PMID:21818683
